NF‐KB signaling pathway by the circadian clock
The role of circadian clock in regulating cell functions: implications for diseases. Yanke Lin, et al. MedComm (2020). 2024 Mar;5(3). PMC10925886, F5

Regulation of NF‐κB signaling pathway by the circadian clock. Circadian clocks regulate NF‐κB signaling pathway through diverse aspects including transcription, post‐translational modification, and protein–protein interactions. REV‐ERBα regulates NF‐κB via modulation of p65 subunit and TLR4. BMAL1 acts as an NF‐κB/NLRP3 repressor through REV‐ERBα. CLOCK interacts with the p65 subunit. CRY1 binds to adenylyl cyclase to limit cAMP production and inactivates PKA, subsequently resulting in NF‐κB activation through phosphorylation of p65. cAMP, cyclic adenosine monophosphate; CLOCK, circadian locomotor output cycles kaput; CRY, cryptochrome; IKK, IκB kinase; NF‐κB, nuclear factor‐κB; PKA, protein kinase A; cAMP, cyclic adenosine monophosphate; REV‐ERBα, nuclear reverse erythroblastosis virus heme receptor α; TLR, Toll‐like receptors

Candidate Homo sapiens genes, from OCR of the figure and alias matching: BMAL1, TLR1, TLR2, TLR3, TLR4, TLR5, TLR6, TLR7, TLR8, TLR9, TLR10, NR1D1, RELA, SYT1, GORASP1, WNK1, CD40, ARHGEF7, ASCC1, H3P40, CLOCK, IKBKG, CHUK, IKBKB, IKBKE, TBK1, PRKAR1A, PRKAR1B, PRKAR2A, PRKAR2B, PRKACA, PRKACB, PRKACG, CAMP
